Plbd2 (MGI:MGI:1919022)
GO-CAM causal activity model. Organism: Mus musculus.

Other statements:
- Plbd2 (located in lysosome (part of fibroblast)) [PMID 17007843]
- Plbd2 (located in lysosome) [PMID 17105447]